Curated chemical-gene interactions, Comparative Toxicogenomics Database
Organism: Homo sapiens

The compound results in increased expression of mRNA:
- ACAN, COL2A1, COL9A2, SOX9, SP1 (PMID 33522294)

The compound results in decreased expression of mRNA:
- PECAM1, PLVAP, VWF (PMID 39137827)
- MMP2 (PMID 15049011)

The compound results in increased expression of protein:
- SOX9, SP1 (PMID 33522294)
- BAX (PMID 39137827)

The compound results in decreased expression of protein:
- BCL2, CCND1, CCND3 (PMID 39137827)

The compound results in increased cleavage of protein:
- CASP3, PARP1 (PMID 39137827)

The compound results in increased phosphorylation of protein:
- MAPK1, MAPK3 (PMID 33522294)

The compound results in decreased activity of protein:
- FDPS (PMID 11160603)

The compound results in decreased phosphorylation of protein:
- MAPK1 (PMID 39137827)

The compound results in decreased secretion of protein:
- MMP2 (PMID 15049011)

The compound results in decreased prenylation of protein:
- RAP1A (PMID 11595616)

Interactions in context:
- the compound inhibits the reaction [TNF protein results in increased expression of ACAN mRNA] (PMID 33522294)
- TNFSF11 inhibits the reaction [the compound results in increased expression of CASP9 protein] (PMID 19405951)
- the compound inhibits the reaction [TNF protein results in increased expression of COL2A1 mRNA] (PMID 33522294)
- the compound inhibits the reaction [TNF protein results in increased expression of COL9A2 mRNA] (PMID 33522294)
- the compound inhibits the reaction [TNF protein results in increased expression of SOX9 mRNA] (PMID 33522294)
- the compound inhibits the reaction [TNF protein results in increased expression of SOX9 protein] (PMID 33522294)
- SP1 protein affects the reaction [the compound results in increased expression of SOX9 mRNA] (PMID 33522294)
- SP1 protein affects the reaction [the compound results in increased expression of SOX9 protein] (PMID 33522294)
- U 0126 inhibits the reaction [the compound results in increased expression of SP1 mRNA] (PMID 33522294)
- U 0126 inhibits the reaction [the compound results in increased expression of SP1 protein] (PMID 33522294)
- VDR gene polymorphism affects the susceptibility to the compound (PMID 12608943, 15739035)
- VDR gene polymorphism affects the susceptibility to [the compound co-treated with Estrogens, Conjugated (USP) co-treated with Medroxyprogesterone Acetate] (PMID 15739035)
- VDR gene polymorphism affects the susceptibility to [the compound co-treated with Raloxifene Hydrochloride] (PMID 15739035)

Effects on cell and tissue processes:
- the compound promotes the reaction [Doxorubicin results in increased apoptotic process], in Breast, Cell Line, Tumor (PMID 15455384)
- the compound results in increased apoptotic process, in Bone and Bones, Cell Line, Tumor (PMID 15049011)
- the compound results in increased apoptotic process, in Caco-2 Cells (PMID 11595616)
- the compound results in increased apoptotic process, in Stromal Cells, Tumor Cells, Cultured (PMID 15037971)
- the compound results in increased apoptotic process, in Gingiva, Fibroblasts, Cells, Cultured (PMID 25636638)
- geranylgeraniol inhibits the reaction [the compound results in increased apoptotic process], in Caco-2 Cells (PMID 11595616)
- TNFSF11 inhibits the reaction [the compound results in increased apoptotic process], in Osteoclasts (PMID 19405951)
- the compound results in decreased cell population proliferation, in Caco-2 Cells (PMID 11595616)
- the compound results in decreased cell population proliferation, in Gingiva, Fibroblasts, Cells, Cultured (PMID 25636638)
- the compound results in decreased cellular metabolic process, in Gingiva, Fibroblasts, Cells, Cultured (PMID 25636638)
- the compound results in increased mitochondrial depolarization, in Human Umbilical Vein Endothelial Cells (PMID 39137827)
- the compound results in increased negative regulation of cell cycle process, in Human Umbilical Vein Endothelial Cells (PMID 39137827)
- the compound results in increased negative regulation of cell population proliferation, in Human Umbilical Vein Endothelial Cells (PMID 39137827)
- the compound results in increased positive regulation of apoptotic process, in Human Umbilical Vein Endothelial Cells (PMID 39137827)
- the compound results in increased positive regulation of reactive oxygen species biosynthetic process, in Human Umbilical Vein Endothelial Cells (PMID 39137827)
- the compound results in decreased protein prenylation, in Caco-2 Cells (PMID 11595616)

Compound: Alendronate (MeSH D019386)
